Tetrahydrofolate interconversion in Desulfitobacterium hafniense (strain DSM 10664 / DCB-2)

Class: One-carbon metabolism

Member: Serine hydroxymethyltransferase, gene glyA (Dhaf_4826), UniProt B8FZ69, EC 2.1.2.1
  (6R)-5,10-methylene-5,6,7,8-tetrahydrofolate + glycine + H2O = (6S)-5,6,7,8-tetrahydrofolate + L-serine [RHEA:15481]
  Cofactors: pyridoxal 5'-phosphate
  Location: Cytoplasm
  Function: Catalyzes the reversible interconversion of serine and glycine with tetrahydrofolate (THF) serving as the one-carbon carrier. This reaction serves as the major source of one-carbon groups required for the biosynthesis of purines, thymidylate, methionine, and other important biomolecules. Also exhibits THF-independent aldolase activity toward beta-hydroxyamino acids, producing glycine and aldehydes, via a retro-aldol mechanism.
  Evidence for the pathway: by sequence model
